svh-2
Organism: Caenorhabditis elegans
Protein name: Tyrosine-protein kinase receptor svh-2

Ligands in cell-cell communication lists:
1. svh-1 (Serine protease svh-1): listed by Armingol 2022; Cell adhesion; secreted; Plasminogen-like (HGFL) to HGF receptor; literature supported